RBM5: innate immunity interactions
Curated in InnateDB. Organism: Homo sapiens.

RNF2 interacts with RBM5 (physical association). anti bait coimmunoprecipitation, epithelial cell, prostate gland, PMID 24457600; affinity chromatography technology, PMID 24457600
SUZ12 interacts with RBM5 (physical association). anti bait coimmunoprecipitation, epithelial cell, prostate gland, PMID 24457600; affinity chromatography technology, PMID 24457600
ZRSR2 interacts with RBM5 (physical association). anti tag coimmunoprecipitation, epithelial cell, embryonic kidney cell line, PMID 26186194